Antibiotic JI-20B <=> Antibiotic JI-20Ba
KEGG reaction R11301

[Equation]
Antibiotic JI-20B <=> Antibiotic JI-20Ba

[Compounds]
- Antibiotic JI-20B (C17705, C20H41N5O9)
- Antibiotic JI-20Ba (C21269, C20H41N5O9)

[Substrate-product pairs]
- Antibiotic JI-20B / Antibiotic JI-20Ba (RC03410)

[Pathways]
- Neomycin, kanamycin and gentamicin biosynthesis (map00524)
- Biosynthesis of secondary metabolites (map01110)

[Orthologs]
- JI-20B transaminase / epimerase (genB2, K20597)
